# SP1 (Sp1 transcription factor) (part 2 of 3)

Organism: Homo sapiens
Source: CollecTRI
Content: signed transcription factor to target gene interactions collected from curated and text-mined resources

Activated targets, continued:
- LAMA1: ExTRI, NTNU curated, TFactS, TRRUST; PMID 12519763, 15220343, 17141338
- P4HA1: TRRUST; PMID 21829524
- PER1: ExTRI, TFactS; PMID 7622044
- GYPB: ExTRI, TFactS; PMID 8634425
- UGDH: DoRothEA-A, ExTRI, GEREDB, TRRUST; PMID 12682078, 16002992, 18717819, 21576248
- PTGS2: ExTRI, NTNU curated, TRRUST; PMID 10825178, 15767339, 16840740, 17012241, 17616668, 23635401
- NF2: ExTRI, GEREDB; PMID 11827459
- CD151: DoRothEA-A, ExTRI, GEREDB, HTRI, SIGNOR, TRRUST; PMID 20149781
- ALDH3A1: TFactS; PMID 10591537
- STK11: DoRothEA-A, ExTRI, TRRUST; PMID 22412893, 23995788
- GLS2: TFactS; PMID 12444921
- TAL1: GEREDB, TFactS; PMID 8058326, 9786909
- LHCGR: DoRothEA-A, ExTRI, HTRI, TFactS; PMID 10491299, 12972613, 16943418, 8756564
- ACACB: ExTRI, NTNU curated; PMID 12764144
- COX4I1: TFactS
- KRT5: TRRUST; PMID 12024040
- RETN: ExTRI, NTNU curated, TRRUST; PMID 15338456, 15864531, 16876120, 18800626, 20360975, 23652833
- RFC1: TFactS
- HPR: DoRothEA-A, HTRI, TRRUST; PMID 12088866
- CDKN1B: DoRothEA-A, ExTRI, HTRI, NTNU curated, TFactS, TRRUST; PMID 10072762, 10542271, 11231912, 12773549, 12907235, 12907249, 15064717, 15899840, 15951157, 16105842, 16518840, 18355800 and 6 more
- CES3 (carboxylesterase 3): GEREDB; PMID 11337511
- NFKB1: ExTRI, TRRUST; PMID 20427719, 20538607, 9151857
- MUC5AC: ExTRI, TRRUST; PMID 12077147, 14570593, 16773182, 22700966
- ITGA11: GEREDB, TFactS; PMID 16300938, 19913614
- CHST4: ExTRI, TRRUST; PMID 22446378
- NR3C1 (nuclear receptor subfamily 3 group C member 1): ExTRI, GEREDB, NTNU curated, TFactS; PMID 12039077, 14962081, 15249123
- DNMT1: ExTRI, NTNU curated, TFactS, TRRUST; PMID 12071960, 19201992, 19211935, 20570896, 23142053, 23457487
- GRK2: TRRUST; PMID 12423667
- MYBL2: ExTRI, NTNU curated, TRRUST; PMID 15922873
- CDKN1C: ExTRI, NTNU curated; PMID 18204075, 18513743
- MPO: DoRothEA-A, ExTRI, HTRI, TRRUST; PMID 12057865, 17521322, 8662930
- KCNN3: ExTRI, GEREDB; PMID 12659870, 20682843
- CXCL12: CytReg, ExTRI, GEREDB, NTNU curated; PMID 15808852, 19745163, 21465475, 23098564, 23246486
- PIM1 (Pim-1 proto-oncogene, serine/threonine kinase): TFactS
- CXCR4: ExTRI, NTNU curated; PMID 12791666
- FOS (Fos proto-oncogene, AP-1 transcription factor subunit): DoRothEA-A, ExTRI, HTRI, TFactS, TRRUST; PMID 10082538, 17626239, 9528985
- DCAF6: ExTRI, TFactS; PMID 17984071
- TMPO (thymopoietin): ExTRI, TRRUST; PMID 19747485
- POLA1: TFactS; PMID 11004506
- TWIST1: ExTRI, NTNU curated; PMID 17157810
- PLAT (plasminogen activator, tissue type): DoRothEA-A, ExTRI, GEREDB, HTRI, TRRUST; PMID 10452548, 18419748, 21437359, 2172788, 9851700
- CD34: ExTRI, GEREDB, SIGNOR; PMID 10989198
- LDHC: ExTRI, GEREDB, TRRUST; PMID 18930904
- ID1: SIGNOR; PMID 18025157
- ATP1A2: ExTRI, GEREDB; PMID 8243464
- CDK1: ExTRI, TFactS; PMID 8270002
- ACSS2: TFactS; PMID 11435428
- MKI67: ExTRI, NTNU curated; PMID 20963645, 21611785, 22125028, 22890831
- DLK1: TFactS
- EDNRB: ExTRI, GEREDB, TRRUST; PMID 16623715, 16921166
- RUNX2: TFactS; PMID 19017640
- RORA: TRRUST; PMID 14742449
- IER3: ExTRI, GEREDB, TFactS; PMID 11844788
- SCNN1G: TFactS
- APLNR: TRRUST; PMID 17309882
- MYOD1: ExTRI, TFactS; PMID 10082523, 1662816, 8120060
- GRIN1 (glutamate ionotropic receptor NMDA type subunit 1): ExTRI, TFactS, TRRUST; PMID 11571288, 12425938, 15950782, 20381604, 7706322, 9748305
- SPN: DoRothEA-A, ExTRI, HTRI, TRRUST; PMID 8055899, 9710633
- IRS2: DoRothEA-A, ExTRI, HTRI, TRRUST; PMID 19755487, 19875459
- CDK2: ExTRI, TFactS; PMID 12732645
- LEP (leptin): DoRothEA-A, ExTRI, TRRUST; PMID 10428494, 11162472, 12760745, 16011026, 16931573, 17496155, 18559540, 19408304, 23254958
- GCLC: ExTRI, TRRUST; PMID 15342415, 18245173, 23133636
- MAOB: DoRothEA-A, ExTRI, HTRI, NTNU curated, SIGNOR, TRRUST; PMID 11259630, 11956220, 12855685, 14697878, 15024015, 15279563, 19401466, 20980443
- MGP: GEREDB; PMID 19306294
- MDM2: ExTRI, TRRUST; PMID 11226218, 15550242, 17214373, 17634539, 18026875, 18814047, 23584477
- CREM: ExTRI, TRRUST; PMID 21097497, 21757709, 22281835
- RLIM: ExTRI, SIGNOR; PMID 23650532
- LAMC1: ExTRI, NTNU curated; PMID 12034813, 9403717
- NASP: ExTRI, GEREDB; PMID 16423470
- KCNQ3: ExTRI, GEREDB, NTNU curated, TRRUST; PMID 20926649
- CYP27A1: ExTRI, SIGNOR, TFactS, TRRUST; PMID 11867220
- APOA1: DoRothEA-A, ExTRI, GEREDB, HTRI, TRRUST; PMID 10829013, 11121483, 11278817, 15164326, 15375792, 22901716, 23293065
- CHGA: ExTRI, NTNU curated, SIGNOR, TRRUST; PMID 12456801, 17889508, 1819225, 9852054
- STARD3: ExTRI, GEREDB, TRRUST; PMID 12802284
- MMP9: DoRothEA-A, ExTRI, TFactS, TRRUST; PMID 11060311, 11830485, 17049831, 18028425, 18357389, 19616522, 20529870, 20638438, 21840940, 21963718, 23799155, 24755270 and 6 more
- PDGFA: ExTRI, HTRI, NTNU curated; PMID 10364563, 11823426, 15297375, 22964636, 7499234, 9321833, 9351401, 9453298
- IFNG: CytReg, ExTRI; PMID 12576336, 17023546, 18793716, 24019072, 8756632, 9503023
- HSD17B11: ExTRI, TRRUST; PMID 21549806
- EPO: ExTRI, NTNU curated, TRRUST; PMID 14741200, 22138754
- ELMO3: ExTRI, GEREDB, TRRUST; PMID 20127720
- KLK3: DoRothEA-A, ExTRI, HTRI, SIGNOR, TRRUST; PMID 14726517, 15661808, 15708372, 23662037, 9154804
- ACTA1: DoRothEA-A; PMID 12760745, 15933209, 9571041
- PTGIR: DoRothEA-A, HTRI, TRRUST; PMID 19118563
- BLMH: DoRothEA-A, ExTRI, HTRI, TRRUST; PMID 21190945
- KLF16: ExTRI, GEREDB, NTNU curated; PMID 18472212
- PRNP: ExTRI, TRRUST; PMID 18505676, 18990686, 19064990, 20158453, 23131565, 8619825
- ABCB8: ExTRI, TRRUST; PMID 21046154
- ABCC6: ExTRI, GEREDB; PMID 16374464, 17214963
- FXR2: ExTRI, TRRUST; PMID 16886907
- THBD: DoRothEA-A, HTRI, SIGNOR, TFactS, TRRUST; PMID 11036068, 22406829
- CLEC2D: ExTRI, NTNU curated; PMID 19127542
- NF1: ExTRI, TFactS, TRRUST; PMID 10082137, 10435592, 11145742, 11433027, 12234688, 12568725, 14647436, 18342022, 18440323, 2403642, 8065328, 8089200 and 1 more
- GPC4: ExTRI, NTNU curated; PMID 15297147
- TESC: ExTRI, NTNU curated; PMID 20540995
- RARA: DoRothEA-A, ExTRI, HTRI, TFactS, TRRUST; PMID 15831516, 16740727, 7585542, 9626663
- NDUFV1: SIGNOR, TRRUST; PMID 17786189
- ACTC1: DoRothEA-A; PMID 15933209, 2123467, 9571041
- IRF3: ExTRI, NTNU curated; PMID 22307793, 22464952
- HTT: ExTRI, TRRUST; PMID 20018729, 22399227
- KISS1: ExTRI, TRRUST; PMID 16260418, 16964286, 17626016, 17656465, 22582096
- NR5A1: GEREDB, TFactS, TRRUST; PMID 12390883, 9013759
- BIRC5: DoRothEA-A, ExTRI, HTRI, NTNU curated, TRRUST; PMID 17124180, 17350596, 17876054, 18175117, 19120021, 20660371, 21093004, 21131823, 21433308, 22334592, 22734486, 22773958
- POLD1: ExTRI, GEREDB, TRRUST; PMID 11375983, 9030545
- HNF4A (hepatocyte nuclear factor 4 alpha): ExTRI, TFactS, TRRUST; PMID 15651981, 19540905, 23307400
- SCTR: DoRothEA-A, ExTRI, GEREDB, HTRI, TRRUST; PMID 14645499, 23168245
- BGN: ExTRI, NTNU curated; PMID 15372625
- EVPL: TFactS
- CADM1: ExTRI, SIGNOR; PMID 18794147
- PCNA: TFactS
- NOS3: DoRothEA-A, ExTRI, HTRI, NTNU curated, TFactS, TRRUST; PMID 10574932, 10713142, 12270858, 12684688, 12759366, 15061658, 15180995, 15722551, 18624763, 19105596, 9614091
- GIPR: ExTRI, NTNU curated, TRRUST; PMID 16087722, 16403775
- HIF1A: ExTRI, NTNU curated; PMID 19801684
- MMRN1: TRRUST; PMID 15631312
- SOX3: ExTRI, GEREDB, NTNU curated, TRRUST; PMID 15656994, 19799567
- ITGA5: DoRothEA-A, ExTRI, GEREDB, HTRI, TFactS, TRRUST; PMID 15825163, 18775869, 22227038, 24130169
- AGTR1: DoRothEA-A, ExTRI, HTRI, NTNU curated, TRRUST; PMID 11072083, 11416035, 11779634, 15507319, 18443233, 19129260, 22282354, 23475749
- PRM1: TRRUST; PMID 18721868
- DDIT3: ExTRI, NTNU curated, TFactS; PMID 17049495, 8702804
- SNAI2: ExTRI, NTNU curated; PMID 17525203
- KIF2C: ExTRI, TFactS, TRRUST; PMID 18440323
- SLC2A1: ExTRI, SIGNOR, TFactS; PMID 10364200, 10556032, 11689000, 16162661, 17872376, 18249093, 9148896
- P2RX1 (purinergic receptor P2X 1): ExTRI, NTNU curated; PMID 16529657
- SELENOP: ExTRI, NTNU curated; PMID 9361018
- HDAC4: TRRUST; PMID 16280357
- PPP2R2B: ExTRI, TRRUST; PMID 20533062
- FTMT: ExTRI, TFactS; PMID 20385107
- CBS: ExTRI, SIGNOR, TRRUST; PMID 11415440, 12427542, 14670973, 20392694
- IL12B: CytReg, DoRothEA-A, ExTRI, HTRI; PMID 15270850, 16518544, 19134014, 20121399
- ALOX5: DoRothEA-A, ExTRI, GEREDB, HTRI, SIGNOR, TRRUST; PMID 10436859, 16364163, 16413224, 17894944, 19781662, 20554538, 2251250, 23720274, 9062372, 9698605
- CCL2: CytReg, ExTRI, TRRUST; PMID 10636866, 10644332, 10657660, 10792620, 12488502, 12682245, 12787135, 16847329, 17255531, 23349788, 25108845, 8051410 and 1 more
- GPC3: ExTRI, GEREDB, NTNU curated; PMID 9651473
- HCN4: GEREDB, TRRUST; PMID 19471099
- GATA1: GEREDB; PMID 18195733, 7858429
- CD1D: TRRUST; PMID 22419072
- TNFRSF10B: ExTRI, TRRUST; PMID 14561739, 15110170, 18097593, 20354117, 20515942
- TNF: CytReg, DoRothEA-A, ExTRI, GOA, HTRI, NTNU curated, TFactS, TRRUST; PMID 10559188, 10688670, 10829018, 10913190, 11390427, 11500175, 12378384, 12509451, 12560487, 12759366, 15175554, 1618817 and 20 more
- ZBTB14: ExTRI, GEREDB; PMID 9618270
- NPR1 (natriuretic peptide receptor 1): ExTRI, TFactS; PMID 10098505, 11022037, 20864529, 24451378
- CEND1 (cell cycle exit and neuronal differentiation 1): ExTRI, GEREDB; PMID 16181419
- SP3 (Sp3 transcription factor): DoRothEA-A, ExTRI, TRRUST; PMID 10485470, 11432740, 11517158, 12509426, 12554796, 12888570, 14608051, 15118068, 15475466, 15816857, 15857802, 16024108 and 7 more
- PCYT1A: ExTRI, NTNU curated, SIGNOR, TFactS; PMID 10216289, 10744779, 12794070, 15247247, 16157598, 16484221, 17384411, 20096375
- FOSL1: ExTRI, NTNU curated; PMID 16288017
- FHL2: ExTRI, NTNU curated; PMID 20607723
- PON1: ExTRI, SIGNOR, TRRUST; PMID 12639220, 15380450, 18572174, 19013297, 20092859
- CSNK2A1: ExTRI, TFactS, TRRUST; PMID 10849443, 19027835
- ZBTB7A: ExTRI, GEREDB; PMID 18368381, 19444642, 19723341, 23027183
- DDIT4: ExTRI, GEREDB, NTNU curated; PMID 15180327, 17307335
- RB1: DoRothEA-A, ExTRI; PMID 12760745, 15618023, 1588949, 17384411, 18801742, 21465530, 7896792, 8007947
- TGFA: DoRothEA-A, ExTRI, HTRI, TFactS, TRRUST; PMID 10828826, 1501890, 15533438, 7936640
- PADI1: DoRothEA-A, ExTRI, GEREDB, HTRI, NTNU curated, TRRUST; PMID 17851584
- NEU1: TFactS; PMID 14597183
- ADRA2B: TRRUST; PMID 15037199
- CLDN19: ExTRI, NTNU curated; PMID 15589828
- ITGA2: DoRothEA-A, ExTRI, HTRI, TFactS, TRRUST; PMID 11238113, 11313353, 20090957, 8887648
- MT2A: TFactS
- CD55: ExTRI, NTNU curated; PMID 16951346

Repressed targets (47):
- ABCC1 (ATP binding cassette subfamily C member 1 (ABCC1 blood group)): ExTRI, TRRUST; PMID 23765166, 9865734
- ACLY (ATP citrate lyase): ExTRI, GEREDB, TFactS; PMID 10618488, 10801800, 11989980
- AHR (aryl hydrocarbon receptor): ExTRI, TRRUST; PMID 16410262, 20478378, 21569840, 9778040
- APEX1 (apurinic/apyrimidinic endodeoxyribonuclease 1): ExTRI, TRRUST; PMID 18208837, 7534297
- CCNA2 (cyclin A2): ExTRI, TRRUST; PMID 11237594, 18368381, 8270002
- CCNB1 (cyclin B1): ExTRI, GEREDB; PMID 15710382, 15737644, 22036763
- CDK6 (cyclin dependent kinase 6): ExTRI, TRRUST; PMID 11297539, 12840223
- CEBPA (CCAAT enhancer binding protein alpha): ExTRI, NTNU curated; PMID 10373535, 12049196
- CLMP (CXADR like cell adhesion molecule): ExTRI, GEREDB; PMID 17620326
- COL1A1 (collagen type I alpha 1 chain): DoRothEA-A, ExTRI, HTRI, TFactS, TRRUST; PMID 10082137, 10091149, 10775443, 11348466, 12138160, 16564026, 16575855, 17698844, 7504695, 7590335, 9666093
- CRMP1 (collapsin response mediator protein 1): ExTRI, TFactS, TRRUST; PMID 18524846
- CSF1 (colony stimulating factor 1): CytReg, ExTRI; PMID 8107489, 8407965, 8981362, 9819371
- EGFR (epidermal growth factor receptor): DoRothEA-A, ExTRI, GEREDB, HTRI, NTNU curated, TFactS, TRRUST; PMID 10830317, 1282800, 15533438, 15665278, 16087726, 17616668, 18007664, 18202149, 18391986, 18575762, 19538880, 20407012 and 6 more
- EPHX2 (epoxide hydrolase 2): ExTRI, NTNU curated; PMID 20888937
- FOXA1 (forkhead box A1): TFactS
- HAS2 (hyaluronan synthase 2): ExTRI, GEREDB, NTNU curated, TRRUST; PMID 16603733, 21795679
- HYAL1 (hyaluronidase 1): SIGNOR, TRRUST; PMID 18718911
- ID4 (inhibitor of DNA binding 4): TRRUST; PMID 9516472
- ITGA2B (integrin subunit alpha 2b): ExTRI, TFactS; PMID 9488704
- ITGB3 (integrin subunit beta 3): ExTRI, TRRUST; PMID 23319049, 9632663
- KCTD13 (potassium channel tetramerization domain containing 13): ExTRI, GEREDB; PMID 15757666
- KDR (kinase insert domain receptor): DoRothEA-A, ExTRI, HTRI, TRRUST; PMID 12067897, 12560084, 14684628, 15111490, 16574784, 16678129, 18006642, 19469899, 19888537, 21430706, 21980525, 9079666
- KEL (Kell metallo-endopeptidase (Kell blood group)): ExTRI, TFactS; PMID 11336649
- KRT14 (keratin 14): ExTRI, TRRUST; PMID 16273259, 22911849, 9154804
- MGMT (O-6-methylguanine-DNA methyltransferase): ExTRI, GEREDB, TRRUST; PMID 1423289, 19846904, 22675172, 7523853
- MMP14 (matrix metallopeptidase 14): ExTRI, GEREDB, GOA, TRRUST; PMID 10721699, 12093818, 14979875, 15592504, 17534446, 18568943, 18927121, 23394613
- MTTP (microsomal triglyceride transfer protein): GEREDB; PMID 10638196
- NGFR (nerve growth factor receptor): ExTRI, TFactS; PMID 11839795, 19114034, 21123453
- P2RX4 (purinergic receptor P2X 4): ExTRI, GEREDB, TRRUST; PMID 11299224
- PEMT (phosphatidylethanolamine N-methyltransferase): ExTRI, TFactS; PMID 20150657
- PLK4 (polo like kinase 4): ExTRI, NTNU curated; PMID 15967108
- PMAIP1 (phorbol-12-myristate-13-acetate-induced protein 1): ExTRI, NTNU curated; PMID 22718761
- PMEPA1 (prostate transmembrane protein, androgen induced 1): GEREDB; PMID 18174752
- POLB (DNA polymerase beta): ExTRI, TFactS; PMID 11032023
- PRKCE (protein kinase C epsilon): ExTRI, TRRUST; PMID 18249093, 24825907
- PTX3 (pentraxin 3): TFactS
- RGN (regucalcin): ExTRI, TRRUST; PMID 21526343
- S100A6 (S100 calcium binding protein A6): ExTRI, GEREDB; PMID 18714402
- SERPINA1 (serpin family A member 1): ExTRI, GEREDB; PMID 11481261, 11967987, 19758310, 8557630, 9545340
- SLC29A1 (solute carrier family 29 member 1 (Augustine blood group)): ExTRI, TRRUST; PMID 11027664, 18064606, 19193655
- SLC4A7 (solute carrier family 4 member 7): ExTRI, NTNU curated; PMID 24088818
- SP4 (Sp4 transcription factor): ExTRI, TFactS; PMID 11245974, 21958735
- TAGLN (transgelin): ExTRI, GEREDB; PMID 15486317
- TGM3 (transglutaminase 3): TFactS
- TICAM1 (TIR domain containing adaptor molecule 1): TRRUST; PMID 14960149
- TNFSF11 (TNF superfamily member 11): CytReg, ExTRI; PMID 16052479, 20059964
- WIF1 (Wnt inhibitory factor 1): ExTRI, TRRUST; PMID 18701434

Targets with no sign in the literature, counted as activated by default (779):
- GH2: TRRUST; PMID 1427648
- MMP1: ExTRI; PMID 12538496
- ME1: ExTRI, NTNU curated, TRRUST; PMID 7784173, 9872397
- INPP5J: ExTRI, TRRUST; PMID 23443536
- ADGRG1: ExTRI; PMID 14645499, 23168245
- RIPK1: ExTRI; PMID 18007664
- PTK2: ExTRI; PMID 18353772
- OXCT1: ExTRI; PMID 18648183
- FOSB: ExTRI, NTNU curated; PMID 21820506
- GSPT1: TRRUST; PMID 22580340
- ATF2: DoRothEA-A, ExTRI, TRRUST; PMID 12760745, 2145272
- ARHGAP18: ExTRI; PMID 23018034
- HTR7: GEREDB; PMID 17321075
- CHI3L1: ExTRI, TRRUST; PMID 12933821
- KAT2B: ExTRI; PMID 15647279, 17882273, 20130956, 20144149
- DPYSL2: ExTRI, NTNU curated, TRRUST; PMID 15207709
- PYY: ExTRI; PMID 14592960
- NOS2: ExTRI; PMID 16421203
- PTMA: ExTRI; PMID 11459795
- BMP6: ExTRI; PMID 16232348
- NPM3: ExTRI, NTNU curated; PMID 23018034
- ISG20: TRRUST; PMID 10871365
- PTPRJ: ExTRI; PMID 17705132
- USP22: ExTRI; PMID 23300749
- NPY (neuropeptide Y): DoRothEA-A, ExTRI, TRRUST; PMID 12760745, 2376581, 8123590
- SQSTM1: ExTRI, TRRUST; PMID 12736330, 17012241, 9762895
- NAPEPLD: ExTRI, NTNU curated; PMID 21233218
- NOL7: DoRothEA-A, HTRI, TRRUST; PMID 20206243
- MAPK1: ExTRI; PMID 10727414, 12220517, 16797880, 17889508, 18372343, 20121399, 20506264, 20882567, 21170990
- PRKCA: ExTRI; PMID 12794082, 15563462, 17046201
- TFB2M: ExTRI; PMID 23516108
- MAGEA11: ExTRI; PMID 23839233
- HTR1A: DoRothEA-A, TFactS, TRRUST; PMID 8626793
- MYH13 (myosin heavy chain 13): ExTRI; PMID 15572681, 15864745
- PAX3: ExTRI; PMID 18314536, 20435036
- ANXA5: ExTRI; PMID 9854034
- CTSG (cathepsin G): ExTRI; PMID 22745243
- APAF1: TRRUST; PMID 15972851
- PNOC: DoRothEA-A, ExTRI, GEREDB, HTRI, TRRUST; PMID 12062800
- TAC1: ExTRI, NTNU curated, TFactS; PMID 7632730
- RAD9A: ExTRI; PMID 16204032
- PTK2B: ExTRI; PMID 18365874
- EBP: ExTRI; PMID 11139605, 17273900, 20506344
- TGFBR1: ExTRI; PMID 15905358
- CSRP2: ExTRI; PMID 9553112
- A4GALT: ExTRI, GEREDB; PMID 18757779
- ABO: ExTRI; PMID 11856466
- TOP3A: ExTRI; PMID 9610618
- PROZ: ExTRI; PMID 17958743
- PRKCD: GEREDB; PMID 17109817
- NOX4: HTRI; PMID 21235713
- SPP1: ExTRI, TRRUST; PMID 11126367, 17689681, 24240095
- CTSE: ExTRI, NTNU curated; PMID 22134960
- HP: ExTRI; PMID 12888570
- KRT4: ExTRI; PMID 10850422
- RYR2: ExTRI; PMID 8841406
- SKIL: ExTRI; PMID 17625116
- STK38: ExTRI; PMID 23886587
- TCN2: DoRothEA-A, ExTRI, GEREDB, HTRI, TRRUST; PMID 9632663, 9774437
- HSD17B4: ExTRI; PMID 11374894
- NFYA: ExTRI; PMID 10542271, 10748033, 12153142, 12502798, 12697323, 16442295, 19564345, 22154511, 23160377, 9516473
- CISH (cytokine inducible SH2 containing protein): ExTRI; PMID 14644509, 17625116, 8411351
- SAA1: ExTRI; PMID 9933631
- UGT2B15: TRRUST; PMID 20070244
- AMACR: ExTRI, NTNU curated, TRRUST; PMID 19148275
- LTBP4: ExTRI, NTNU curated, TRRUST; PMID 23741501
- KRAS: ExTRI; PMID 19994725, 8887648
- PDE6A: TRRUST; PMID 9770645
- HBZ (hemoglobin subunit zeta): ExTRI, TRRUST; PMID 22696638, 2403638
- BLOC1S3: ExTRI; PMID 11333906
- KLK1: ExTRI, NTNU curated; PMID 8526898
- DUOXA1: ExTRI, NTNU curated; PMID 20060878
- LAT (linker for activation of T cells): ExTRI; PMID 18343609
- SSTR2: ExTRI; PMID 11250922
- LTA: ExTRI; PMID 10721723, 8139045
- NAB2: HTRI; PMID 16260776
- FST (follistatin): ExTRI, NTNU curated; PMID 18768463
- TIMP1: DoRothEA-A, ExTRI, HTRI, NTNU curated, TFactS, TRRUST; PMID 11348466, 11830330, 15048879, 16931573, 22415074, 9478976
- TKT: ExTRI; PMID 11287748, 1846184, 8428965, 8845379, 9778032
- TNFRSF11A: ExTRI; PMID 10446910
- MLIP: ExTRI; PMID 12088866
- MIA: ExTRI; PMID 22564704
- VEGFC: ExTRI; PMID 23242251
- CDC42BPG: ExTRI, TRRUST; PMID 15194684
- CTAG1B: ExTRI; PMID 17260018
- ACACA (acetyl-CoA carboxylase alpha): ExTRI; PMID 8576128, 8663083, 9240931, 9271397
- ECM1: GEREDB; PMID 9931498
- CHGB: ExTRI; PMID 16987240
- TLR4: ExTRI, NTNU curated; PMID 17233566
- ALAS2: ExTRI; PMID 18555711
- CS: ExTRI; PMID 22700966
- CDH13: ExTRI; PMID 18182775, 7933089
- FECH: ExTRI; PMID 15850836
- ETS1: ExTRI, NTNU curated; PMID 12706891, 8247540
- LARGE1: ExTRI; PMID 10734082, 16002992
- HPSE: ExTRI; PMID 11779847, 23649655
- SMARCA1: ExTRI, TRRUST; PMID 18243132, 23549828
- SLC7A5: TRRUST; PMID 17023546
- FTH1: ExTRI; PMID 1381357
- TGFBI: ExTRI; PMID 21554857
- PTGIS: ExTRI; PMID 11072079
- HLA-DQA1: ExTRI; PMID 19750005
- PIK3R1: ExTRI; PMID 16814105, 17376651, 19464346
- MIR22: ExTRI; PMID 24906624
- UGT8: HTRI, TFactS; PMID 15229398
- ADH6 (alcohol dehydrogenase 6 (class V)): TRRUST; PMID 12004059
- KDM5B: ExTRI; PMID 24481781
- SND1: ExTRI; PMID 17350600, 23160072
- TNNT2: ExTRI; PMID 16617124
- PRTN3: ExTRI; PMID 9873055
- ADRA1B: ExTRI; PMID 9287317
- CFLAR: ExTRI; PMID 19223508
- PER3: ExTRI; PMID 7622044
- PRKAA1 (protein kinase AMP-activated catalytic subunit alpha 1): ExTRI; PMID 22582096
- MGST1: ExTRI; PMID 12818425
- PRKG1: ExTRI; PMID 11578973, 24287871
- SERPINA3: ExTRI; PMID 22246292
- APOBEC3G: ExTRI, NTNU curated; PMID 17517765
- TXN: ExTRI; PMID 14597176
- ADRA1A: TRRUST; PMID 10520459
- DRD2 (dopamine receptor D2): TFactS
- PSEN1: ExTRI, GEREDB, TRRUST; PMID 10446206
- PROCR: ExTRI; PMID 12560236
- BTK (Bruton tyrosine kinase): ExTRI, TRRUST; PMID 10362515, 11254710, 11779634, 7721790, 8562928
- TCL1A (TCL1 family AKT coactivator A): ExTRI; PMID 12421830
- ABL1: ExTRI; PMID 7678251
- H3-3A: GEREDB; PMID 12909349
- PRDX6 (peroxiredoxin 6): ExTRI; PMID 10395907, 22113199
- PIAS4: ExTRI; PMID 23843607
- DMPK: ExTRI; PMID 18800626
- PDCD4: ExTRI; PMID 17297470
- GYPA: ExTRI; PMID 14749362
- HMBS (hydroxymethylbilane synthase): ExTRI, NTNU curated; PMID 8385011
- TGM1: ExTRI; PMID 10886517, 21248772
- STC1: ExTRI; PMID 21465530
- IGFBP7: GEREDB; PMID 11112448
- TIMP2: ExTRI, TRRUST; PMID 10764764, 15691353, 16275157
- OAS1: ExTRI; PMID 10567409
- CLDN4: ExTRI; PMID 16714763, 23868418
- PPP1R14A: ExTRI, NTNU curated; PMID 22538237
- KCNA5: ExTRI; PMID 17660393
- ADCY4: ExTRI, NTNU curated; PMID 18388192
- HAS1: ExTRI; PMID 23123404
- NAGS: ExTRI; PMID 22383952
- F2R: DoRothEA-A, ExTRI, HTRI, NTNU curated, TRRUST; PMID 12975361, 9494121
- NRIP1: ExTRI; PMID 20200160, 22629304
- FEZF1: ExTRI; PMID 21170990
- OSM: ExTRI; PMID 9478976
- DPYD (dihydropyrimidine dehydrogenase): ExTRI; PMID 16806531
- ST8SIA4: ExTRI; PMID 9516473
- CCNA1: DoRothEA-A, ExTRI, HTRI; PMID 10196209, 15922873
- NGF: ExTRI; PMID 16135093, 21123453, 22609358
- NANOG (Nanog homeobox): GEREDB; PMID 16541131
- CIDEA: ExTRI; PMID 18033804
- H2AZ1 (H2A.Z variant histone 1): HTRI; PMID 7880446
- TGM4: TRRUST; PMID 10580145
- ST6GALNAC4: ExTRI; PMID 10731711, 15528990
- DIO2: ExTRI; PMID 9628590
- C1QTNF3 (C1q and TNF related 3): ExTRI, GEREDB, NTNU curated; PMID 15157741
- CR1 (complement C3b/C4b receptor 1 (Knops blood group)): ExTRI; PMID 11309664
- GABRB3 (gamma-aminobutyric acid type A receptor subunit beta3): ExTRI; PMID 23319049, 8325508, 9763563
- SOCS3: ExTRI; PMID 15554904, 17636039, 18571793, 22311708
- DMRT1: ExTRI, TRRUST; PMID 11870074
- GJB2: ExTRI; PMID 9849966
- MGARP: ExTRI; PMID 23209644
- MIER1: ExTRI; PMID 15117948
- PARG: ExTRI; PMID 22915039
- PKM: ExTRI; PMID 10748033
- PRKCZ: ExTRI; PMID 18258854
- CTNS (cystinosin, lysosomal cystine transporter): ExTRI; PMID 11505338
- FPGS (folylpolyglutamate synthase): ExTRI, TRRUST; PMID 20072153
- SELL (selectin L): ExTRI; PMID 23133314
- ST3GAL3: ExTRI; PMID 12697334
- LHX3: ExTRI; PMID 16179410
- GM2A: TRRUST; PMID 10987359
- STAT4: ExTRI, NTNU curated; PMID 16301617
- PTK6 (protein tyrosine kinase 6): DoRothEA-A, HTRI, TRRUST; PMID 11997104
- MGAT1: ExTRI; PMID 17530395
- SNAPC1: TRRUST; PMID 9644240
- PLAC1: ExTRI, GEREDB, TRRUST; PMID 19652226
- KLF13: ExTRI; PMID 11477107
- AACS (acetoacetyl-CoA synthetase): ExTRI; PMID 20102333
- EPHB2: ExTRI; PMID 10751319, 9918860
- KMT2A: ExTRI; PMID 11168597
- SLC19A2: ExTRI, NTNU curated, TRRUST; PMID 12900388, 24525018
- HPGDS: ExTRI; PMID 15790310, 8557630
- CD9: DoRothEA-A, HTRI; PMID 8760289
- OPRD1: GEREDB; PMID 11455020
- VDR: ExTRI, TRRUST; PMID 10845704, 10919269, 15664452
- SLC15A1: ExTRI, TRRUST; PMID 15905415, 16616718
- PODXL: ExTRI; PMID 16684343
- PADI2: ExTRI, GEREDB, NTNU curated; PMID 15854045
- PRDM1: ExTRI, NTNU curated; PMID 18604866
- XRCC5: ExTRI; PMID 17904587
- SIRT1: ExTRI; PMID 20160399, 23704280, 23843607
- XYLT1: ExTRI, GEREDB, NTNU curated; PMID 19762916
- PTGFR: ExTRI; PMID 7667284
- MLX: ExTRI; PMID 20383178
- IL3: ExTRI, TRRUST; PMID 23226269, 8454603
- ZBTB10: ExTRI; PMID 18006846
- KCNQ5: ExTRI; PMID 24434641
- HLTF: ExTRI; PMID 12890680
- SF1: ExTRI; PMID 9013759
- HSPB1: DoRothEA-A, ExTRI, HTRI; PMID 8923463, 9328340
- PC: ExTRI; PMID 24564736
- GJB1: ExTRI; PMID 10760574, 12850269
- CTSB: ExTRI, TRRUST; PMID 10701774, 14669984, 15736427, 17691867
- TIGAR: ExTRI; PMID 21761199
- PARP1 (poly(ADP-ribose) polymerase 1): ExTRI; PMID 11278663, 12657578, 15777284, 17003407, 17961220, 9428683, 9493965
- KIRREL2: ExTRI, HTRI; PMID 19703278
- SPHK1: ExTRI; PMID 16135093, 17555548
- UTS2R: ExTRI; PMID 14573776, 17920708
- COL5A1: HTRI; PMID 7646438
- CCR7: ExTRI; PMID 22718198, 23649655
- PGLYRP2: ExTRI, TRRUST; PMID 16714290
- COMP: ExTRI, TRRUST; PMID 11223338
- CLDN1: ExTRI; PMID 17251524
- POMC: ExTRI; PMID 19049975, 23958347
- JUND: ExTRI; PMID 23319049
- ST6GAL1: TRRUST; PMID 10814704
- CYP2E1: ExTRI; PMID 12529372
- HSPA1B: ExTRI; PMID 10704399, 18434628, 19336471
- CD7: ExTRI; PMID 18355446
- DCK: DoRothEA-A, ExTRI, HTRI, NTNU curated, TRRUST; PMID 14514691, 20544528
- EGF: ExTRI, TRRUST; PMID 10973489, 1282800, 12954631, 14518567, 15533438, 18365874, 19853299, 2833511, 3283124, 8943318, 9164849
